torR regulon
Escherichia coli str. K-12 substr. MG1655, Abasy Atlas

Regulator gene: b0995, DNA-binding transcriptional dual regulator TorR

Activated targets (9):
- tnaA (b3708), tryptophanase: strong evidence
- torD (b0998), chaperone protein for trimethylamine-N-oxide oxidoreductase I: strong evidence
- tnaC (b3707), tna operon leader peptide: strong evidence
- tnaB (b3709), tryptophan:H+ symporter TnaB: strong evidence
- torA (b0997), trimethylamine N-oxide reductase, catalytic subunit: strong evidence
- torC (b0996), TorC trimethylamine N-oxide reductase, cytochrome c-type subunit: strong evidence
- yhiD (b3508), predicted Mg(2+) transport ATPase: strong evidence
- hdeA (b3510), acid-resistance protein, possible chaperone: strong evidence
- hdeB (b3509), acid stress chaperone: strong evidence

Repressed targets (3):
- gadA (b3517), glutamate decarboxylase A subunit: strong evidence
- gadX (b3516), GadX DNA-binding transcriptional dual regulator: strong evidence
- torR (b0995), TorR: strong evidence
